Reaction: S-(2-Hydroxyethyl)glutathione <-> S-(2-Hydroxyethyl)-N-acetyl-L-cysteine (SABIO-RK)
Pathways: Metabolism of xenobiotics by cytochrome P450
KEGG Reaction: R07118